Pathway figure: Overlapping and distinct functional complexes for BEN-solo proteins
Paper: Common and distinct DNA-binding and regulatory activities of the BEN-solo transcription factor family. Qi Dai, et al. Genes Dev. 2015 Jan 1;29(1):48-62. PMC4281564, Figure 7
Automatic matches of the figure's words to Drosophila melanogaster gene names (unchecked): Su(H), insv, Fab-7, Low

Caption: Overlapping and distinct functional complexes for BEN-solo proteins. (A) The heterotrimeric ELBA complex has been associated with a single target site thus far, located in the Fab-7 insulator. (B) All three Drosophila BEN-solo proteins efficiently recognize the binding site consensus originally established for Insv. Insv has been shown to broadly regulate neurogenesis-related genes through such binding sites and is shown here to also occupy a number of insulator regions through its cognate site. Since all BEN-solo proteins can recognize the same site, we predict that Bsg25A and Elba2 may prove to occupy at least some of these Insv target regions. (C) Insv is recruited indirectly to DNA via a protein–protein interaction with the Notch pathway transcription factor Su(H), where it functions in a default repressor complex. Su(H) similarly recruits the corepressor H. It is not currently known whether H and Insv can co-bind Su(H) or occupy distinct Su(H) complexes (?) or whether Insv associates with the Su(H) corepressor complex as a monomer or homodimer (??). (D) As is true for many other transcription factors, Insv ChIP-seq data indicate binding to a number of genomic regions that lack either direct binding sites or Su(H)-binding sites. It remains to be elucidated whether any of these represent specific and/or functional recruitment events (?) through either nonconsensus binding sites or perhaps interactions with other chromatin proteins.
